STUB1 (Homo sapiens): relations recorded in Comparative Toxicogenomics Database
Gene-to-gene relations here were derived automatically, often by joining two papers through a shared chemical. They need not mean that one gene acts on the other.

STUB1 changes the state of ESR1 [PMID 16037132, 18342836].
STUB1 controls expression of BAX [PMID 33472166]; DNM1L [PMID 33472166].
STUB1 has its state changed by ABCC1 [PMID 12018890, 23052202, 26598702]; ADIPOQ [PMID 16037132, 19081562]; AKR1C3 [PMID 16037132, 19010312, 20036328]; AQP9 [PMID 15336539, 16968895, 19100828, 23563754, 25953102, 26598702]; BMP15 [PMID 16037132, 22366471]; BMP2 [PMID 16037132, 23313114]; CGA [PMID 16037132, 19501113, 20378682, 22451503]; CGB3 [PMID 8263139, 16037132, 18191855, 19368227, 20130263, 22429990 and 2 more]; CGB5 [PMID 8263139, 16037132, 18191855, 19368227, 20130263, 22429990 and 2 more]; CGB8 [PMID 8263139, 16037132, 18191855, 19368227, 20130263, 22429990 and 2 more]; COMT [PMID 15288375, 16037132]; CSF3 [PMID 22940758, 26598702]; CYP19A1 [PMID 9435150, 16024248, 16030167, 16037132, 16054388, 16569475 and 4 more]; CYP1A1 [PMID 16037132, 31374317]; CYP2C19 [PMID 9714305, 16037132]; ESR1 [PMID 16037132, 16061840]; ESRRA [PMID 16037132, 20351196]; FGF8 [PMID 16037132]; FGF9 [PMID 16037132, 22798350]; FSHB [PMID 8263139, 16037132, 17028438, 18535249, 19081562, 19501113 and 12 more]; GDF9 [PMID 16037132, 22366471]; HSD17B1 [PMID 16037132, 16054388, 18855374]; HSD17B12 [PMID 16037132, 16166196, 17280614, 17641292]; HSD17B2 [PMID 16037132, 16054388]; HSD17B4 [PMID 16037132, 16054388].
STUB1 has its state changed by HSD17B7 [PMID 16037132, 16054388]; IGF1 [PMID 16037132, 17656051, 19081562, 21239528, 21315524, 22798350 and 2 more]; IGF2 [PMID 16037132, 24055520]; LHB [PMID 8263139, 16037132, 19394185, 23433069]; NAMPT [PMID 16037132, 23315983]; OGA; PRL [PMID 2943108, 12650681, 16037132]; SLC2A1 [PMID 17064664, 26598702]; SULT1E1 [PMID 16037132]; TGFB1 [PMID 16037132, 18635743]; TNF [PMID 16030167, 16037132].
STUB1 is affected by 17beta-estradiol [PMID 16037132]; Arsenic Trioxide [PMID 26598702]; Cuprizon [PMID 34122009]; FR900359 [PMID 37730182]; Mercury [PMID 19937285]; Selenium [PMID 19244175]; Vitamin E [PMID 19244175]; acrylamide [PMID 32763439]; afimoxifene [PMID 16037132]; aflatoxin B1 [PMID 28458013]; all-trans-retinoic acid [PMID 23724009]; aristolochic acid A [PMID 33212167]; benzatropine [PMID 34122009]; benzo[a]pyrene [PMID 27901495]; copper(II) sulfate [PMID 19549813]; diazinon [PMID 22964155]; disodium selenite [PMID 18175754]; enzyme inhibitor [PMID 23301498]; fulvestrant [PMID 16037132]; geldanamycin [PMID 16037132, 25645596]; ivermectin [PMID 32959892]; rotenone [PMID 33512557]; solanesol [PMID 25645596]; sunitinib [PMID 31533062]; valproic acid [PMID 17963808, 23179753, 25979313, 27188386, 29154799].
STUB1 is in a complex with ESR1; HSF1.